# Cfb
Organism: Mus musculus
Protein name: Complement factor B

Ligands in cell-cell communication lists:
C3 (Complement C3): listed by Ding 2016